Causal activity model. Organism: Saccharomyces cerevisiae S288C.

1. sulfate adenylyltransferase (ATP) activity, enabled by MET3 [GO_REF:0000123]
   hydron + sulfate + ATP(4-) => diphosphoric acid + 5'-adenylyl sulfate(2-) [GO_REF:0000123]
   occurs in: cytosol [GO_REF:0000123]
   part of: sulfate assimilation [GO_REF:0000123]
   provides input for step 2 (MET14 adenylylsulfate kinase activity) [GO_REF:0000123]

2. adenylylsulfate kinase activity, enabled by MET14 [GO_REF:0000123]
   ATP(4-) + 5'-adenylyl sulfate(2-) => hydron + ADP(3-) + 3'-phosphonato-5'-adenylyl sulfate(4-) [GO_REF:0000123]
   occurs in: cytosol [GO_REF:0000123]
   part of: sulfate assimilation [GO_REF:0000123]
   provides input for step 3 (MET16 phosphoadenylyl-sulfate reductase (thioredoxin) activity) [GO_REF:0000123]

3. phosphoadenylyl-sulfate reductase (thioredoxin) activity, enabled by MET16 [GO_REF:0000123]
   3'-phosphonato-5'-adenylyl sulfate(4-) + thioredoxin dithiol => hydron + sulfite + adenosine 3',5'-bismonophosphate(4-) + thioredoxin disulfide [GO_REF:0000123]
   occurs in: cytosol [GO_REF:0000123]
   part of: sulfate assimilation [GO_REF:0000123]
   provides input for step 4 (CPX-3163 sulfite reductase (NADPH) activity) [GO_REF:0000123]

4. sulfite reductase (NADPH) activity, enabled by CPX-3163 (made of MET10, MET5) [GO_REF:0000123]
   hydron + sulfite + NADPH(4-) => water + hydrogen sulfide + NADP(3-) [GO_REF:0000123]
   occurs in: cytosol [GO_REF:0000123]
   part of: sulfate assimilation [GO_REF:0000123]

Gene products: CPX-3163, MET10, MET14, MET16, MET3, MET5

Model: sulfate assimilation pathway